Pyridoxine 5'-phosphate biosynthesis in Acaryochloris marina (strain MBIC 11017)

Class: Cofactor biosynthesis

Sub-pathway: pyridoxine 5'-phosphate from D-erythrose 4-phosphate
Step 5 of 5: Pyridoxine 5'-phosphate synthase, gene pdxJ (AM1_2758), UniProt B0C977, EC 2.6.99.2
  3-amino-2-oxopropyl phosphate + 1-deoxy-D-xylulose 5-phosphate = pyridoxine 5'-phosphate + phosphate + 2 H2O + H(+) [RHEA:15265]
  Location: Cytoplasm
  Function: Catalyzes the complicated ring closure reaction between the two acyclic compounds 1-deoxy-D-xylulose-5-phosphate (DXP) and 3-amino-2-oxopropyl phosphate (1-amino-acetone-3-phosphate or AAP) to form pyridoxine 5'-phosphate (PNP) and inorganic phosphate.
  Evidence for the pathway: by sequence model
